# Fibrin
KEGG compound C00290

## Properties
Sequence: (A chain) GPRVVERHQS ACKDSDWPFC SDEDWNYKCP SGCRMKGLID EVNQDFTNRI NKLKNSLFEY QKNNKDSHSL TTNIMEILRG DFSSANNRDN TYNRVSEDLR SRIEVLKRKV IEKVQHIQLL QKNVRAQLVD MKRLEVDIDI KIRSCRGSCS RALAREVDLK DYEDQQKQLE QVIAKDLLPS RDRQHLPLIK MKPVPDLVPG NFKSQLQKVP PEWKALTDMP QMRMELERPG GNEITRGGST SYGTGSETES PRNPSSAGSW NSGSSGPGST GNRNPGSSGT GGTATWKPGS SGPGSTGSWN SGSSGTGSTG NQNPGSPRPG STGTWNPGSS ERGSAGHWTS ESSVSGSTGQ WHSESGSFRP DSPGSGNARP NNPDWGTFEE VSGNVSPGTR REYHTEKLVT SKGDKELRTG KEKVTSGSTT TTRRSCSKTV TKTVIGPDGH KEVTKEVVTS EDGSDCPEAM DLGTLSGIGT LDGFRHRHPD EAAFFDTAST GKTFPGFFSP MLGEFVSETE SRGSESGIFT NTKESSSHHP GIAEFPSRGK SSSYSKQFTS STSYNRGDST FESKSYKMAD EAGSEADHEG THSTKRGHAK SRPVRDCDDV LQTHPSGTQS GIFNIKLPGS SKIFSVYCDQ ETSLGGWLLI QQRMDGSLNF NRTWQDYKRG FGSLNDEGEG EFWLGNDYLH LLTQRGSVLR VELEDWAGNE AYAEYHFRVG SEAEGYALQV SSYEGTAGDA LIEGSVEEGA EYTSHNNMQF STFDRDADQW EENCAEVYGG GWWYNNCQAA NLNGIYYPGG SYDPRNNSPY EIENGVVWVS FRGADYSLRA VRMKIRPLVT Q (B chain) GHRPLDKKRE EAPSLRPAPP PISGGGYRAR PAKAAATQKK VERKAPDAGG CLHADPDLGV LCPTGCQLQE ALLQQERPIR NSVDELNNNV EAVSQTSSSS FQYMYLLKDL WQKRQKQVKD NENVVNEYSS ELEKHQLYID ETVNSNIPTN LRVLRSILEN LRSKIQKLES DVSAQMEYCR TPCTVSCNIP VVSGKECEEI IRKGGETSEM YLIQPDSSVK PYRVYCDMNT ENGGWTVIQN RQDGSVDFGR KWDPYKQGFG NVATNTDGKN YCGLPGEYWL GNDKISQLTR MGPTELLIEM EDWKGDKVKA HYGGFTVQNE ANKYQISVNK YRGTAGNALM DGASQLMGEN RTMTIHNGMF FSTYDRDNDG WLTSDPRKQC SKEDGGGWWY NRCHAANPNG RYYWGGQYTW DMAKHGTDDG VVWMNWKGSW YSMRKMSMKI RPFFPQQ (G chain) YVATRDNCCI LDERFGSYCP TTCGIADFLS TYQTKVDKDL QSLEDILHQV ENKTSEVKQL IKAIQLTYNP DESSKPNMID AATLKSRKML EEIMKYEASI LTHDSSIRYL QEIYNSNNQK IVNLKEKVAQ LEAQCQEPCK DTVQIHDITG KDCQDIANKG AKQSGLYFIK PLKANQQFLV YCEIDGSGNG WTVFQKRLDG SVDFKKNWIQ YKEGFGHLSP TGTTEFWLGN EKIHLISTQS AIPYALRVEL EDWNGRTSTA DYAMFKVGPE ADKYRLTYAY FAGGDAGDAF DGFDFGDDPS DKFFTSHNGM QFSTWDNDND KFEGNCAEQD GSGWWMNKCH AGHLNGVYYQ GGTYSKASTP NGYDNGIIWA TWKTRWYSMK KTTMKIIPFN RLTIGEGQQH HLGGAKQVRP EHPAETEYDS LYPEDDL (Disulfide bridge: A20-B51; A29-G23; A33-B62; A145-G139; A149-B179; B66-G19; B183-G135)
Type: Peptide
Organism: Homo sapiens

## Pathways
Apelin signaling pathway (map04371)
Complement and coagulation cascades (map04610)
Coronavirus disease - COVID-19 (map05171)

## Networks
SARS coronavirus 2 (SARS-CoV-2) (nt06171)
Coagulation cascade (nt06514)

## Cross-references
CAS: 9001-31-4
PubChem: 3584
ChEBI: 5054
J-GLOBAL: J209.176C
